Metformin and Cancer
Metformin and Cancer. Natalia G. Vallianou, et al. Rev Diabet Stud. 2013 Winter;10(4):228-235. PMC4160009, F1

Metformin activates adenosine-monophosphate-activated protein kinase (AMPK), which phosphorylates the target of rapamycin complex 2 (TORC2), thereby blocking its nuclear translocation and transcription of the genes involved in gluconeogenesis. Liver kinase B1 (LKB1) is essential for the activation of AMPK. Positive AMPK signals prevent the mitogenic activity of mammalian target of rapamycin (mTOR) C1 pathway.

Possible Homo sapiens genes, matched automatically to the figure's text: PRKAA1, PRKAA2, PRKAB1, PRKAB2, PRKAG1, PRKAG2, PRKAG3, STK11, CRTC2
